Regulon: CtsR regulon
Organism: Bacillus cereus ATCC 14579
Source: RegPrecise 3
Regulator type: Transcription factor
Regulation mode: repressor
Size: 10 genes in 5 operons
Method: comparative genomics reconstruction; positions are relative to the first gene's start codon
Biological process: Heat shock response
Effector: Heat shock
Regulator family: CtsR
Regulator locus tag: BC0099
Regulog: CtsR - Bacillales

Regulated operons:
Operon BC2214
  Site: CATCAAA-(3)-GGTCAAA at -104 (score 7)
  BC2214: Small heat shock protein
Operon ctsR-mcsA-mcsB-clpC-radA-yacK
  Site: AGTCAAA-(3)-AGTCAAA at -38 (score 8.5)
  ctsR (BC0099): Transcriptional repressor of class III stress genes, CtdR fsmily
  mcsA (BC0100): Modulator of heat shock repressor CtsR, McsA
  mcsB (BC0101): Tyrosine kinase McSB, modulator of heat shock repressor CtsR
  clpC (BC0102): class III stress response-related ATPase, AAA+ superfamily
  radA (BC0103): DNA repair protein RadA
  yacK (BC0104): DNA integrity scanning protein DisA
Operon BC4452
  Site: TTTGACC-(3)-ATTGACC at -179 (score 0.6)
  BC4452: Hypothetical protein
Operon clpP
  Site: TTTGACC-(3)-ATTGACC at -65 (score 0.6)
  clpP (BC5152): ATP-dependent Clp protease proteolytic subunit (EC 3.4.21.92)
Operon clpB
  Site: GGTCAAA-(3)-AGTCAAA at -36 (score 8.4)
  clpB (BC1168): Class III stress response-related ATPase
